RHEA:51436: 2-amino-4-oxopentanoate thiolase

Enzyme classification: EC 2.3.1.263, 2-amino-4-oxopentanoate thiolase
Equation: D-alanine + acetyl-CoA = (2R)-2-amino-4-oxopentanoate + CoA
Left side:
- D-alanine [D-alanine zwitterion]: CHEBI:57416; formula C3H7NO2, charge 0; SMILES C[C@@H]([NH3+])C(=O)[O-]
- acetyl-CoA [acetyl-CoA(4−)]: CHEBI:57288; formula C23H34N7O17P3S, charge -4; SMILES CC(=O)SCCNC(=O)CCNC(=O)[C@H](O)C(C)(C)COP(=O)([O-])OP(=O)([O-])OC[C@H]1O[C@@H](n2cnc3c(N)ncnc32)[C@H](O)[C@@H]1OP(=O)([O-])[O-]
Right side:
- (2R)-2-amino-4-oxopentanoate [(R)-2-amino-4-oxopentanoic acid zwitterion]: CHEBI:134102; formula C5H9NO3, charge 0; SMILES CC(=O)C[C@@H]([NH3+])C(=O)[O-]
- CoA [coenzyme A(4−)]: CHEBI:57287; formula C21H32N7O16P3S, charge -4; SMILES CC(C)(COP(=O)([O-])OP(=O)([O-])OC[C@H]1O[C@@H](n2cnc3c(N)ncnc32)[C@H](O)[C@@H]1OP(=O)([O-])[O-])[C@@H](O)C(=O)NCCC(=O)NCCS
Reaction SMILES (left to right): C[C@@H]([NH3+])C(=O)[O-].CC(=O)SCCNC(=O)CCNC(=O)[C@H](O)C(C)(C)COP(=O)([O-])OP(=O)([O-])OC[C@H]1O[C@@H](N2C=NC3=C2N=CN=C3N)[C@H](O)[C@@H]1OP(=O)([O-])[O-]>>CC(=O)C[C@@H]([NH3+])C(=O)[O-].CC(C)(COP(=O)([O-])OP(=O)([O-])OC[C@H]1O[C@@H](N2C=NC3=C2N=CN=C3N)[C@H](O)[C@@H]1OP(=O)([O-])[O-])[C@@H](O)C(=O)NCCC(=O)NCCS
Status: approved, chemically balanced.
Cross-references: MetaCyc AKPTHIOL-RXN; KEGG R00399

Enzymes curated in Swiss-Prot (4 proteins, 2 organisms):
- Acetoanaerobium sticklandii (strain ATCC 12662 / DSM 519 / JCM 1433 / CCUG 9281 / NCIMB 10654 / HF) (Clostridium sticklandii): ortB, 2-amino-4-ketopentanoate thiolase beta subunit (E3PY97; experimental; PMID:4407783); ortA, 2-amino-4-ketopentanoate thiolase alpha subunit (E3PY98; experimental; PMID:4407783)
- Unknown prokaryotic organism: ortA, 2-amino-4-ketopentanoate thiolase alpha subunit (C1FW06; curator inference; PMID:19251850); ortB, 2-amino-4-ketopentanoate thiolase beta subunit (C1FW07; curator inference; PMID:19251850)

Literature: PMID:4407783, PMID:19251850
